MNXR110198: R06381

Reaction: (1R,4S)-isodihydrocarvone = (1S,4S)-dihydrocarvone
Mass and charge balanced.
Compounds:
- (1R,4S)-isodihydrocarvone (MNXM1159; chebi:155), C10H16O, charge 0, SMILES C=C(C)[C@H]1CC[C@@H](C)C(=O)C1
- (1S,4S)-dihydrocarvone (MNXM1864; chebi:168), C10H16O, charge 0, SMILES C=C(C)[C@H]1CC[C@H](C)C(=O)C1

The same reaction in each source database:
- KEGG R06381: (1R,4S)-Iso-dihydrocarvone <=> (1S,4S)-Dihydrocarvone
- MetaCyc RXN-9428: (-)-isodihydrocarvone => (-)-dihydrocarvone
- ModelSEED rxn04247 (R06381): (1R,4S)-Iso-dihydrocarvone = (1S,4S)-Dihydrocarvone
